Organism: Ailuropoda melanoleuca (Giant panda)

Member: Kelch-like protein 22, gene KLHL22, UniProt D2HEW7
  Location: Cytoplasm, cytosol. Cytoplasm, cytoskeleton, microtubule organizing center, centrosome. Cytoplasm, cytoskeleton, spindle. Nucleus. Lysosome
  Function: Substrate-specific adapter of a BCR (BTB-CUL3-RBX1) E3 ubiquitin ligase complex required for chromosome alignment and localization of PLK1 at kinetochores. The BCR(KLHL22) ubiquitin ligase complex mediates monoubiquitination of PLK1, leading to PLK1 dissociation from phosphoreceptor proteins and subsequent removal from kinetochores, allowing silencing of the spindle assembly checkpoint (SAC) and chromosome segregation. Monoubiquitination of PLK1 does not lead to PLK1 degradation. The BCR(KLHL22) ubiquitin ligase complex is also responsible for the amino acid-stimulated 'Lys-48' polyubiquitination and proteasomal degradation of DEPDC5. Through the degradation of DEPDC5, releases the GATOR1 complex-mediated inhibition of the TORC1 pathway. It is therefore an amino acid-dependent activator within the amino acid-sensing branch of the TORC1 pathway, indirectly regulating different cellular processes including cell growth and autophagy.
  Evidence for the pathway: by similarity
Member: E3 ubiquitin-protein ligase RFWD3, gene RFWD3, UniProt D2HWM5, EC 2.3.2.27
  S-ubiquitinyl-[E2 ubiquitin-conjugating enzyme]-L-cysteine + [acceptor protein]-L-lysine = [E2 ubiquitin-conjugating enzyme]-L-cysteine + N(6)-ubiquitinyl-[acceptor protein]-L-lysine.
  Location: Nucleus. Nucleus, PML body. Cytoplasm
  Function: E3 ubiquitin-protein ligase required for the repair of DNA interstrand cross-links (ICL) in response to DNA damage. Plays a key role in RPA-mediated DNA damage signaling and repair. Acts by mediating ubiquitination of the RPA complex (RPA1, RPA2 and RPA3 subunits) and RAD51 at stalled replication forks, leading to remove them from DNA damage sites and promote homologous recombination. Also mediates the ubiquitination of p53/TP53 in the late response to DNA damage, and acts as a positive regulator of p53/TP53 stability, thereby regulating the G1/S DNA damage checkpoint. May act by catalyzing the formation of short polyubiquitin chains on p53/TP53 that are not targeted to the proteasome. In response to ionizing radiation, interacts with MDM2 and enhances p53/TP53 ubiquitination, possibly by restricting MDM2 from extending polyubiquitin chains on ubiquitinated p53/TP53. Required to translesion DNA synthesis across DNA-protein cross-link adducts by catalyzing ubiquitination of proteins on single-stranded DNA (ssDNA).
  Evidence for the pathway: by similarity
Member: E3 ubiquitin-protein ligase RNF146, gene RNF146, UniProt D2H0Y8, EC 2.3.2.27
  S-ubiquitinyl-[E2 ubiquitin-conjugating enzyme]-L-cysteine + [acceptor protein]-L-lysine = [E2 ubiquitin-conjugating enzyme]-L-cysteine + N(6)-ubiquitinyl-[acceptor protein]-L-lysine.
  Regulation: The RING-type domain is predominantly in an inactive state. Poly-ADP-ribose-binding triggers the allosteric switch to the RING-active state, promoting E3 ubiquitin-protein ligase activity.
  Location: Cytoplasm, cytosol. Nucleus
  Function: E3 ubiquitin-protein ligase that specifically binds poly-ADP-ribosylated (PARsylated) proteins and mediates their ubiquitination and subsequent degradation. Acts in cooperation with tankyrase proteins (TNKS and TNKS2), which mediate PARsylation of target proteins AXIN1, AXIN2, BLZF1, CASC3, RIPK1, SH3BP2/3BP2, TNKS and TNKS2. Recognizes and binds tankyrase-dependent PARsylated proteins via its WWE domain and mediates their ubiquitination, leading to their degradation. Regulates many important biological processes, such as Wnt signaling, necroptosis and DNA damage response. Acts as an activator of the Wnt signaling pathway by mediating the ubiquitination of PARsylated AXIN1 and AXIN2, 2 key components of the beta-catenin destruction complex. Acts as an inhibitor of necroptosis by mediating poly-ADP-ribosylation-dependent ubiquitination of RIPK1: following induction of necroptosis, undergoes liquid-liquid phase separation (LLPS) together with TNKS, and specifically ubiquitinates the kinase-activated form of RIPK1, leading to its degradation. Different ubiquitin linkage types have been observed: TNKS2 undergoes ubiquitination at 'Lys-48' and 'Lys-63', while AXIN1 is only ubiquitinated at 'Lys-48'. May also regulate TNKS and TNKS2 subcellular location, preventing aggregation at a centrosomal location. Acts as a neuroprotective protein: protects the brain against N-methyl-D-aspartate (NMDA) receptor-mediated glutamate excitotoxicity and ischemia, by interfering with poly-ADP-ribose-induced cell death, called parthanatos (By similarity). Protects against cell death induced by DNA damaging agents, such as N-methyl-N-nitro-N-nitrosoguanidine (MNNG) and rescues cells from G1 arrest. Prevents nuclear translocation of AIFM1 in a poly-ADP-ribose-binding dependent manner (By similarity). Promotes cell survival after gamma-irradiation; dacilitates DNA repair (By similarity).
  Evidence for the pathway: by similarity
Member: E3 ubiquitin-protein ligase RNF152, gene RNF152, UniProt D2H6Z0, EC 2.3.2.27
  S-ubiquitinyl-[E2 ubiquitin-conjugating enzyme]-L-cysteine + [acceptor protein]-L-lysine = [E2 ubiquitin-conjugating enzyme]-L-cysteine + N(6)-ubiquitinyl-[acceptor protein]-L-lysine.
  Location: Lysosome membrane; Single-pass membrane protein
  Evidence for the pathway: by similarity
Member: E3 ubiquitin-protein ligase RNF182, gene RNF182, UniProt D2H788, EC 2.3.2.27
  S-ubiquitinyl-[E2 ubiquitin-conjugating enzyme]-L-cysteine + [acceptor protein]-L-lysine = [E2 ubiquitin-conjugating enzyme]-L-cysteine + N(6)-ubiquitinyl-[acceptor protein]-L-lysine.
  Location: Membrane; Multi-pass membrane protein. Cytoplasm
  Evidence for the pathway: by similarity
Member: Tripartite motif-containing protein 2, gene TRIM2, UniProt D2GXS7, EC 2.3.2.27
  S-ubiquitinyl-[E2 ubiquitin-conjugating enzyme]-L-cysteine + [acceptor protein]-L-lysine = [E2 ubiquitin-conjugating enzyme]-L-cysteine + N(6)-ubiquitinyl-[acceptor protein]-L-lysine.
  Location: Cytoplasm
  Function: UBE2D1-dependent E3 ubiquitin-protein ligase that mediates the ubiquitination of NEFL and of phosphorylated BCL2L11. Plays a neuroprotective function. May play a role in neuronal rapid ischemic tolerance. Plays a role in antiviral immunity and limits New World arenavirus infection independently of its ubiquitin ligase activity.

Pathway: protein ubiquitination (protein modification) in Ailuropoda melanoleuca (Giant panda).
